Curated chemical-gene interactions, Comparative Toxicogenomics Database
Organism: Homo sapiens

Interactions in context:
- the compound inhibits the reaction [Estrogens, Conjugated (USP) results in increased expression of CRP protein] (PMID 17882670)

Compound: nomegestrol (MeSH C047637)
